Pathway figure: Proposed biosynthetic and metabolic pathway for cytokinins.The proposed biosynthesis of trans-zeatin tri-/diphosphate in Arabidopsis is shown
Paper: Cytokinins. Joseph J. Kieber, et al. Arabidopsis Book. 2014;12:e0168. PMC3894907, F2

Caption: Proposed biosynthetic and metabolic pathway for cytokinins.The proposed biosynthesis of trans-zeatin tri-/diphosphate in Arabidopsis is shown. Both ADP and ATP are likely substrates for the plant IPT enzyme, and these and their di- and tri-phosphate derivatives are indicted together (e. g. ATP/ADP). See text for more details.
